Organism: Escherichia coli O1:K1 / APEC

Sub-pathway: D-glucose from alpha,alpha-trehalose
Step 1 of 1: Cytoplasmic trehalase, gene treF (Ecok1_35070), UniProt A1AH61, EC 3.2.1.28
  alpha,alpha-trehalose + H2O = alpha-D-glucose + beta-D-glucose [RHEA:32675]
  Location: Cytoplasm
  Function: Hydrolyzes trehalose to glucose. Could be involved, in cells returning to low osmolarity conditions, in the utilization of the accumulated cytoplasmic trehalose, which was synthesized in response to high osmolarity.
  Evidence for the pathway: by sequence model

Pathway: trehalose degradation (glycan degradation) in Escherichia coli O1:K1 / APEC.
